Relevant network diagram of potential biomarkers related to renal fibrosis model based on KEGG
Identification of the Perturbed Metabolic Pathways Associating With Renal Fibrosis and Evaluating Metabolome Changes of Pretreatment With Astragalus polysaccharide Through Liquid Chromatography Quadrupole Time-Of-Flight Mass Spectrometry. Lei Ren, et al. Front Pharmacol. 2019;10:1623. PMC7000425, Figure 6

Relevant network diagram of potential biomarkers related to renal fibrosis model based on KEGG. Red is the potential biomarker of high expression after modeling, green is the potential biomarker of low expression, metabolites in orange frame belong to the same metabolic pathway, and blue is the name of the relevant metabolic pathway.

Text mining of the figure suggests these Homo sapiens genes: NDUFAB1, FASN, CYP11A1, LPCAT2
